compound 42 [PMID: 17189691]
Type: synthetic organic

Targets:
1. mGlu5 receptor [Grm5] (allosteric modulator, negative; pKi 7.0; rat; PMID 17189691)
2. mGlu5 receptor [Grm5] (allosteric modulator, negative; pIC50 7.2; rat; PMID 17189691)